Ligand: Sphingosine 1-phosphate
Organism: Mus musculus

Receptors in cell-cell communication lists:
Gpr12 (G protein-coupled receptor 12): listed by MEBOCOST; metabolite receptor
Gpr3 (G protein-coupled receptor 3): listed by MEBOCOST; metabolite receptor
Gpr63 (Probable G protein-coupled receptor 63): listed by MEBOCOST; metabolite receptor
P2ry10 (Putative P2Y purinoceptor 10): listed by MEBOCOST; metabolite receptor
S1pr1 (Sphingosine 1-phosphate receptor 1): listed by MEBOCOST; metabolite receptor; PMID 24977489, 25197261
S1pr2 (Sphingosine 1-phosphate receptor 2): listed by MEBOCOST; metabolite receptor; PMID 26518876, 25363242, 26669941
S1pr3 (Sphingosine 1-phosphate receptor 3): listed by MEBOCOST; metabolite receptor; PMID 28943478
S1pr4 (Sphingosine 1-phosphate receptor 4): listed by MEBOCOST; metabolite receptor
S1pr5 (Sphingosine 1-phosphate receptor 5): listed by MEBOCOST; metabolite receptor; PMID 24977489